Reactions and enzymes of one metabolic pathway
- alcohol dehydrogenase (EC 1.1.1.1) [Homo sapiens ADH1A, ADH1B, ADH1C, ADH6, ADH7, ADH5; Mus musculus Adh1, Adh7, Adh5; Saccharomyces cerevisiae S288C ADH1, ADH2, ADH3, ADH4, ADH5, SFA1; Escherichia coli K-12 yiaY, adhE, adhP, eutG, frmA; Arabidopsis thaliana ADH1, At1g22430, At1g22440, At1g32780, At1g64710, At4g22110, At5g24760, At5g42250, ADH2]; S-(hydroxymethyl)glutathione dehydrogenase (EC 1.1.1.284) [Homo sapiens ADH5; Mus musculus Adh5; Saccharomyces cerevisiae S288C SFA1; Escherichia coli K-12 frmA; Arabidopsis thaliana ADH2]: S-(hydroxymethyl)glutathione + NADP+ = S-formylglutathione + NADPH + H+
   note: natural substrates
   ids: KEGG R07140; MetaCyc RXN-2962; SABIO-RK 8621; BRENDA BR48484
-  (EC 1.1.1); alcohol dehydrogenase (EC 1.1.1.1) [Homo sapiens ADH1A, ADH1B, ADH1C, ADH6, ADH7, ADH5; Mus musculus Adh1, Adh7, Adh5; Saccharomyces cerevisiae S288C ADH1, ADH2, ADH3, ADH4, ADH5, SFA1; Escherichia coli K-12 yiaY, adhE, adhP, eutG, frmA; Arabidopsis thaliana ADH1, At1g22430, At1g22440, At1g32780, At1g64710, At4g22110, At5g24760, At5g42250, ADH2]; S-(hydroxymethyl)glutathione dehydrogenase (EC 1.1.1.284) [Homo sapiens ADH5; Mus musculus Adh5; Saccharomyces cerevisiae S288C SFA1; Escherichia coli K-12 frmA; Arabidopsis thaliana ADH2]; formaldehyde dehydrogenase (EC 1.2.1.46) [Homo sapiens ALDH9A1, ALDH2; Mus musculus Aldh9a1, Aldh2; Bacillus subtilis subsp. subtilis str. 168 yycR]: S-(hydroxymethyl)glutathione + NAD+ = S-formylglutathione + NADH + H+
   note: natural substrates
   ids: KEGG R06983; MetaCyc RXN-2962_WOP,RXN0-276; SABIO-RK 7489; BRENDA BR48484_WOP
- S-(hydroxymethyl)glutathione synthase (EC 4.4.1.22); S-(hydroxymethyl)glutathione dehydrogenase (EC 1.1.1.284) [Homo sapiens ADH5; Mus musculus Adh5; Saccharomyces cerevisiae S288C SFA1; Escherichia coli K-12 frmA; Arabidopsis thaliana ADH2]: S-(hydroxymethyl)glutathione = glutathione + formaldehyde
   note: spontaneous   This reaction is accelerated by enzyme ec 4.4.1.22.; natural substrates
   ids: KEGG R06982; MetaCyc RXN-2961; SABIO-RK 7488; BRENDA BR48540
- methylumbelliferyl-acetate deacetylase (EC 3.1.1.56) [Homo sapiens CES1, CES2, ESD]; S-formylglutathione hydrolase (EC 3.1.2.12) [Homo sapiens ESD; Mus musculus Esd; Saccharomyces cerevisiae S288C YJL068C; Escherichia coli K-12 frmB, yeiG; Arabidopsis thaliana SFGH]; hydroxyacylglutathione hydrolase (EC 3.1.2.6) [Homo sapiens HAGH; Mus musculus Hagh; Saccharomyces cerevisiae S288C GLO2, GLO4; Escherichia coli K-12 gloC, gloB; Arabidopsis thaliana GLX2-2, GLX2-4, GLX2-1, At2g31350]: S-formylglutathione + H2O = glutathione + formate
   note: natural substrates
   ids: KEGG R00527; MetaCyc S-FORMYLGLUTATHIONE-HYDROLASE-RXN; SABIO-RK 945; BRENDA BR10672
Gene names in square brackets are Swiss-Prot proteins with that EC number.

Pathway: formaldehyde oxidation II (glutathione-dependent) (MetaCyc pathway; reactions matched in BKMS-react)